Organism: Neisseria meningitidis serogroup C (strain 053442)

Sub-pathway: S-adenosyl-L-methionine from L-methionine
Step 1 of 1: S-adenosylmethionine synthase, gene metK (NMCC_0428), UniProt A9M1V8, EC 2.5.1.6
  L-methionine + ATP + H2O = S-adenosyl-L-methionine + phosphate + diphosphate [RHEA:21080]
  Cofactors: Mg(2+), K(+)
  Location: Cytoplasm
  Evidence for the pathway: by sequence model

Pathway: S-adenosyl-L-methionine biosynthesis (amino-acid biosynthesis) in Neisseria meningitidis serogroup C (strain 053442).
